TOB1-AS1 (Homo sapiens): relations recorded in Comparative Toxicogenomics Database
This database curates links between chemicals and genes. Its gene-to-gene pairs are inferred by rule, often only because both genes are linked to the same chemical, so the cited papers may not show a direct effect.

TOB1-AS1 has its expression controlled by NOG [PMID 27188386].
TOB1-AS1 is affected by 17beta-estradiol [PMID 31614463]; S-(1,2-dichlorovinyl)-L-cysteine [PMID 35811015]; aristolochic acid A [PMID 33212167]; benzo[a]pyrene [PMID 26238291, 32234424]; cisplatin [PMID 27392435]; dorsomorphin [PMID 27188386]; lipopolysaccharide [PMID 35811015]; mercury dibromide [PMID 26272509, 27188386]; p-chloromercuribenzoic acid [PMID 27188386]; phenylmercury acetate [PMID 26272509, 27188386]; sunitinib [PMID 31533062]; triclosan [PMID 30510588]; valproic acid [PMID 26272509, 27188386].